The NLRP3 inflammasome in ORKD development
The NLPR3 inflammasome and obesity‐related kidney disease. Ben Ke, et al. J Cell Mol Med. 2018 Jan;22(1):16-24. PMC5742686, F3

The role of the NLRP3 inflammasome in ORKD development. First, mitochondrial dysfunction activates the NLRP3 inflammasome directly by itself or indirectly by increasing ROS production. Second, ERS activates the NLRP3 inflammasome either in response to ROS or by inducing the production of TXNIP, which is released from TRX and binds to NLRP3 to induce NLRP3 inflammasome activation. ERS amplifies the NLRP3 inflammasome by enabling Ca2+ mobilization from the endoplasmic reticulum, which can be modulated via the C/EPB homologous protein. Furthermore, TLR4 and the Ca2+‐dependent MAPK‐JNK pathway may activate the NLRP3 inflammasome.

Candidate Homo sapiens genes, from OCR of the figure and alias matching: TXNIP, NLRP3, IL1B, TLR4
Candidate Mus musculus genes, from OCR of the figure and alias matching: Txnip, Nlrp3, Tlr4
